SOX30 (SRY (sex determining region Y)-box 30)
Signalling relations curated in SPIKE. Organism: Homo sapiens.

- Interacts with: BAMBI (IP) [PMID 16189514]; NUDT3 (IP) [PMID 16189514]; TRAF2 (IP) [PMID 16189514, 16713569]